Reaction: ent-sandaracopimaradien-3beta-ol (MNXM145668) + a reduced flavin (MNXM728238) + O2 (MNXM735438) = oryzalexin D (MNXM146211) + an oxidized flavin (MNXM729100) + H2O (WATER)
Not balanced or not checked.

The same reaction in each source database:
- MetaCyc: ent-sandaracopimaradien-3beta-ol + a reduced [NADPH-hemoprotein reductase] + dioxygen => oryzalexin D + an oxidized [NADPH-hemoprotein reductase] + H2O

Names: oryzalexin D synthase
EC numbers: 1.14.14.123 (oryzalexin D synthase)
Source identifiers: MetaCyc RXN-15382
MetaNetX MNXR119334
